Reaction: L-Phenylalanine <-> CO2 + 2-Phenylethylamine (SABIO-RK)

Bacillus atrophaeus: aromatic-L-amino-acid decarboxylase (EC 4.1.1.28), I0DFJ0. Source: Biochemical characterization and synthetic application of aromatic L-amino acid decarboxylase from Bacillus atrophaeus (PMID 33713143).
  L-Phenylalanine => 2-Phenylethylamine + CO2; cofactor Pyridoxal phosphate; rate law Michaelis-Menten; recombinant; pH 7, 30 °C; kcat/Km(L-Phenylalanine) 680 ± 100 M^-1 s^-1, concentration(unknown compound) 2e-07 M, kcat 7 ± 0.2 s^-1, Km(L-Phenylalanine) 0.01 ± 0.002 M, concentration(L-Phenylalanine) 0.005 to 0.125 M
  L-Phenylalanine => 2-Phenylethylamine + CO2; cofactor Pyridoxal phosphate; rate law Michaelis-Menten; recombinant; pH 7, 37 °C; concentration(unknown compound) 2e-07 M, kcat/Km(L-Phenylalanine) 1000 ± 180 M^-1 s^-1, concentration(L-Phenylalanine) 0.005 to 0.125 M, kcat 7.4 ± 0.2 s^-1, Km(L-Phenylalanine) 0.0072 ± 0.0012 M
  L-Phenylalanine => 2-Phenylethylamine + CO2; cofactor Pyridoxal phosphate; rate law Michaelis-Menten; recombinant; pH 7, 45 °C; concentration(unknown compound) 2e-07 M, kcat/Km(L-Phenylalanine) 1100 ± 210 M^-1 s^-1, Km(L-Phenylalanine) 0.0069 ± 0.0013 M, concentration(L-Phenylalanine) 0.005 to 0.125 M, kcat 7.4 ± 0.3 s^-1
  L-Phenylalanine => CO2 + 2-Phenylethylamine; cofactor Pyridoxal phosphate; rate law Michaelis-Menten; recombinant; pH 7, 55 °C; Km(L-Phenylalanine) 0.0054 ± 0.001 M, concentration(unknown compound) 2e-07 M, kcat/Km(L-Phenylalanine) 800 ± 150 M^-1 s^-1, concentration(L-Phenylalanine) 0.005 to 0.125 M, kcat 4.3 ± 0.2 s^-1